Pathway figure: Proposed biosynthetic pathway for mycobacterial LM/LAM
Paper: Biosynthesis of mycobacterial lipoarabinomannan: Role of a branching mannosyltransferase. Devinder Kaur, et al. Proc Natl Acad Sci U S A. 2006 Sep 12;103(37):13664-13669. PMC1557798, F6

Caption: Proposed biosynthetic pathway for mycobacterial LM/LAM. AcPIM4 is proposed as the branch point on the pathways leading to AcPIM6, LM, and LAM. Normally it is thought that linear mannan backbone (pathway B) is substituted at C-2 by Manp residues (dotted arrow) to form the native branched LM, which is subsequently arabinosylated to form mature LAM. However, in the absence of the α(1→2) branching enzyme, MSMEG4250, linear mannan formed from pathway A or B can be directly arabinosylated to form mutLAM.
